Organism: Bacillus subtilis (strain 168)

Sub-pathway: 1-deoxy-D-xylulose 5-phosphate from D-glyceraldehyde 3-phosphate and pyruvate
Step 1 of 1: 1-deoxy-D-xylulose-5-phosphate synthase, gene dxs (BSU24270), UniProt P54523, EC 2.2.1.7
  D-glyceraldehyde 3-phosphate + pyruvate + H(+) = 1-deoxy-D-xylulose 5-phosphate + CO2 [RHEA:12605]
  Cofactors: Mg(2+), thiamine diphosphate
  Function: Catalyzes the acyloin condensation reaction between C atoms 2 and 3 of pyruvate and glyceraldehyde 3-phosphate to yield 1-deoxy-D-xylulose-5-phosphate (DXP).
  Evidence for the pathway: by sequence model

Pathway: 1-deoxy-D-xylulose 5-phosphate biosynthesis (metabolic intermediate biosynthesis) in Bacillus subtilis (strain 168).
